Reaction: linoelaidic acid [side 1] = linoelaidic acid [side 2]
Mass and charge balanced. Transport between compartments.

The same reaction in each source database:
- BiGG: Linoelaidic acid (all trans C18:2) [model boundary] = Linoelaidic acid (all trans C18:2) [extracellular]
- BiGG: Linoelaidic acid (all trans C18:2) [cytosol] = Linoelaidic acid (all trans C18:2) [extracellular]
- VMH: linoelaidic acid (all trans C18:2) [lysosome] => linoelaidic acid (all trans C18:2) [cytosol]
- VMH: linoelaidic acid (all trans C18:2) [extracellular] => linoelaidic acid (all trans C18:2) [cytosol]

Names: Linoelaidic acid exchange; Fatty acid transport via diffusion

Source identifiers: BiGG EX_lneldc_e, BiGG LNELDCt, VMH HMR_9745, VMH LNELDCt
MetaNetX MNXR101103
